Fads2: innate immunity interactions
Curated in InnateDB. Organism: Mus musculus.

- Fads2 interacts with Tal1 (physical association; Fads2 dna). chromatin immunoprecipitation assay, hematopoietic progenitor cell, hematopoietic cell line, PMID 19346495